# The Cation Channel-forming Heat Shock Protein-70 (Hsp70) Family (TC 1.A.33)

Transporter Classification Database family. Class 1: Channels/Pores; subclass 1.A: α-Type Channels. 9 transport systems.

1.A.33.1.1  Heat shock cognate 70 kDa protein, Hsc70 Eukaryotes, bacteria, archaea Hsc70 of Arabidopsis thaliana
  Substrates: ion
  Protein: HSP70-1 (P22953) - Heat shock 70 kDa protein 1 - Arabidopsis thaliana (Mouse-ear cress) - Cytoplasm
  PMIDs: 8049382, 11130714, 14593172, 16666375
  Pfam: PF00012

1.A.33.1.2  Heat shock protein-70 homologue, DnaK. Although DnaK homologues are ubiquitous, a transport function in eukaryotes, but not in prokaryotes has been demonstrated.
  Example: DnaK of E. coli [Eukaryotes, bacteria, archaea]
  Substrates: ion
  Protein: dnaK (P0A6Y8) - Chaperone protein DnaK - Escherichia coli (strain K12) - 1 TMS - Cytoplasm / Peripheral membrane protein
  Structures: 1BPR, 1DG4, 1DKG, 1DKX, 1DKY, 1DKZ, 1Q5L, 2BPR, 2KHO, 3DPO, 3DPP, 3DPQ, 3QNJ, 4B9Q, 4E81, 4EZN, 4EZO, 4EZP, 4EZQ, 4EZR, 4EZS, 4EZT, 4EZU, 4EZV, 4EZW, 4EZX, 4EZY, 4EZZ, 4F00, 4F01, 4HY9, 4HYB, 4JN4, 4JNE, 4JNF, 4JWC, 4JWD, 4JWE, 4JWI, 4R5G, 4R5I, 4R5J, 4R5K, 4R5L, 5NRO, 5OOW, 7JM8, 7JML, 7JMM, 7JMZ, 7JN8, 7JN9, 7JNE, 7JNG
  PMIDs: 6322174, 1630901, 9278503, 16738553, 1396676, 9298646, 3003084, 3003085, 1592823, 2674651, 7783627, 1835085, 8206983, 16079137, 18723842, 8658133, 9609686, 10742174
  Pfam: PF00012

1.A.33.1.3  Heat shock protein 70(1B)Eukaryotes, bacteria, archaeaHsp70(1B) of Homo sapiens (AAH57397)
  Substrates: ion
  Protein: HSPA1A (P08107) - Heat shock 70 kDa protein 1A - Homo sapiens (Human) - 1 TMS - Cytoplasm
  Structures: 1HJO, 1S3X, 1XQS, 2E88, 2E8A, 3D2E, 3D2F, 3JXU, 3LOF
  OMIM: 140550, 603012
  PMIDs: 1700760, 3931075, 14656967, 14574404, 15489334, 2538825, 3786141, 11274138, 12853476, 15963462, 17081983, 17233114, 16537599, 16964243, 18083107, 17289661, 17287340, 18620420, 18691976, 19413330, 19608861, 10216320
  Pfam: PF00012

1.A.33.1.4  DnaK of 611 aas
  Example: DnaK of Bacillus subtiiis [Firmicutes]
  Protein: G4NXA5 - Chaperone protein DnaK - Bacillus subtilis subsp. spizizenii TU-B-10

1.A.33.1.5  Glucose regulated protein, GRP78 of 654 aas. GRP78, a member of the ER stress protein family. It can relocate to the surface of cancer cells, playing a role in promoting cell proliferation and metastasis. GRP78 consists of two major functional domains: the ATPase and protein/peptide-binding domains. The protein/peptide-binding domain of cell-surface GRP78 has served as a novel functional receptor for delivering cytotoxic agents (e.g., a apoptosis-inducing peptide or taxol) across the cell membrane. The ATPase domain of GRP78 (GRP78ATPase) has potential as a transmembrane delivery system of cytotoxic agents including nucleotides (e.g., ATP-based nucleotide triphosphate analogs) (Hughes et al. 2016). It may also play a role in facilitating the assembly of multimeric protein complexes inside the ER (Evensen et al. 2013). It is involved in the correct folding of proteins and degradation of misfolded proteins via its interaction with DNAJC10, probably to facilitate the release of DNAJC10 from its substrate (Evensen et al. 2013). Grp78 as a critical factor in Kras-mutated adenomagenesis. This can be attributed to a critical role for Grp78 in GLUT1 expression and localization, targeting glycolysis and the Warburg effect (Spaan et al. 2023).
  Example: GRP78 of Homo sapiens [).]
  Substrates: ion
  Protein: HSPA5 (P11021) - Endoplasmic reticulum chaperone BiP - Homo sapiens (Human) - 1 TMS - Endoplasmic reticulum lumen
  Structures: 3IUC, 3LDL, 3LDN, 3LDO, 3LDP, 5E84, 5E85, 5E86, 5EVZ, 5EX5, 5EXW, 5EY4, 5F0X, 5F1X, 5F2R, 5YP8, 5YPA, 5YPB, 5YPC, 5YPE, 5YPF, 5YPG, 5YPH, 6ASY, 6CZ1, 6DFM, 6DFO, 6DO2, 6DWS

1.A.33.1.6  Lhs1, Hsp70 homolog of 881 aas and 1 N-terminal TMS. It is a chaperone required for protein translocation and folding in the endoplasmic reticulum via the ERAD pathway ( TC# 3.A.25) (Steel et al. 2004). The Lhs1-dependent ERAD pathway is influenced by the transmembrane domain context (Sukhoplyasova et al. 2023).
  Example: Lhs1 of Saccharomyces cerevisiae
  Protein: LHS1 (P36016) - Heat shock protein 70 homolog LHS1 - Saccharomyces cerevisiae (strain ATCC 204508 / S288c) (Baker's yeast) - 1 TMS

1.A.33.2.1  MMAR_0617 MOMP (Hsp70 homologue) (van der Woude et al. 2013).
  Example: MMAR_0617 of Mycobcterium marinum [Actinobacteria]
  Substrates: ion
  Protein: B2HP37 - Conserved protein - Mycobacterium marinum (strain ATCC BAA-535 / M) - 1 TMS

1.A.33.2.2  Hsp70 homologue of 581 aas.
  Example: Hsp70 homologue of Mycobacterium tuberculosis [Actinobacteria]
  Substrates: ion
  Protein: F7WTS9 - Uncharacterized protein - Mycobacterium tuberculosis (strain CCDC5180)

1.A.33.2.3  Hsp70 homologue of 455 aas
  Example: Hsp70 of Nocardia farcinica [Actinobacteria]
  Substrates: ion
  Protein: Q5YNG4 - Uncharacterized protein - Nocardia farcinica (strain IFM 10152)